Organism: Homo sapiens

Regulation collected from pathway and interaction resources:
1. AR (Androgen receptor) regulates transcription of [this gene product] [HTRIdb; PMID 20610535]
2. KAT2B (Histone acetyltransferase KAT2B) induces transcription of [this gene product] [TRRUST; PMID 14645221]
3. NR1D1 (Nuclear receptor subfamily 1 group D member 1) represses transcription of [this gene product] [ExTRI, NTNU.Curated, SIGNOR; PMID 20817722]
4. RORA (Nuclear receptor ROR-alpha) induces transcription of [this gene product] [ExTRI, SIGNOR; PMID 20817722]
5. Binding partners, no direction known: BMAL1 [HINT, HPRD, HuRI, IntAct, Lit-BM-17, Wang; PMID 11439184, 23555304, 33961781, 9576906, 20211142, 24722188, 32296183]; BMAL2 [HINT, HuRI, IntAct; PMID 33961781, 24722188, 32296183]; CLOCK [HINT, Wang; PMID 23555304, 33961781]; EP300 [HPRD, SPIKE; PMID 14645221]; HSP90AA1 [HPRD, MPPI; PMID 9079689]; RARA [HPRD, Lit-BM-17, SPIKE; PMID 11439184]; RXRA [HPRD, Lit-BM-17, SPIKE; PMID 11439184]

Intercellular roles and location: intracellular
SIGNOR pathways: Circadian clock

Target: NPAS2
Identifier: Q99743
Protein name: Neuronal PAS domain-containing protein 2